Reaction: H2O2 + 4-tert-Butylcatechol <-> 2 H2O + 4-tert-Butyl-o-benzoquinone (SABIO-RK)

Armoracia rusticana: peroxidase (EC 1.11.1.7), PRXC1A (P00433). Source: Reactivity of horseradish peroxidase compound II toward substrates: kinetic evidence for a two-step mechanism (PMID 11052672).
  - 4-tert-Butylcatechol + H2O2 => 4-tert-Butyl-o-benzoquinone + H2O; rate law Ping Pong; 25 °C; concentration(H2O2) 0 to 0.0002 M, Vmax 4.29e-06 ± 2e-07 M s^-1, kcat 2146 ± 100 s^-1, concentration(4-tert-Butylcatechol) 0 to 0.01 M, concentration(unknown compound) 1e-09 M, Km(H2O2) 0.000125 ± 7e-06 M, Km(4-tert-Butylcatechol) 0.0026 ± 0.0002 M